Urea degradation in Yersinia pseudotuberculosis serotype IB (strain PB1/+)

Class: Nitrogen metabolism

Sub-pathway: CO(2) and NH(3) from urea (urease route)
Step 1 of 1: Urease subunit gamma, gene ureA (YPTS_3060), UniProt B2KAA6, EC 3.5.1.5
  urea + 2 H2O + H(+) = hydrogencarbonate + 2 NH4(+) [RHEA:20557]
  Location: Cytoplasm
  Evidence for the pathway: by sequence model
Step 1 of 1: Urease subunit alpha, gene ureC (YPTS_3058), UniProt B2KAA4, EC 3.5.1.5
  urea + 2 H2O + H(+) = hydrogencarbonate + 2 NH4(+) [RHEA:20557]
  Cofactors: Ni cation
  Location: Cytoplasm
  Evidence for the pathway: by sequence model
